MNXR204957: reaction in the MetaNetX namespace

Reaction: (S)-4-amino-5-oxopentanoate (MNXM1453) + tRNA (Glu) (MNXM1564116) + NADP(+) (MNXM5) = L-Glutamyl-tRNA(Glu) (MNXM1563992) + NADPH (MNXM738702)
Not balanced or not checked.
Compounds:
- (S)-4-amino-5-oxopentanoate (MNXM1453; chebi:57501), C5H9NO3, charge 0, SMILES [NH3+][C@H](C=O)CCC(=O)[O-]
- tRNA (Glu) (MNXM1564116; vmhM:trnaglu), C10H12N5O3*, charge 0, SMILES [*]CC1OC(N2C=NC3=C(N)N=CN=C32)C(O)C1O
- NADP(+) (MNXM5; chebi:58349), C21H25N7O17P3, charge -3, SMILES NC(=O)C1=CC=C[N+]([C@@H]2O[C@H](COP(=O)([O-])OP(=O)([O-])OC[C@H]3O[C@@H](N4C=NC5=C4N=CN=C5N)[C@H](OP(=O)([O-])[O-])[C@@H]3O)[C@@H](O)[C@H]2O)=C1
- L-Glutamyl-tRNA(Glu) (MNXM1563992; vmhM:glutrna), C15H19N6O6*, charge 0, SMILES [*]CC1OC(N2C=NC3=C(N)N=CN=C32)C(OC(=O)C([NH3+])CCC(=O)[O-])C1O
- NADPH (MNXM738702; chebi:57783), C21H26N7O17P3, charge -4, SMILES NC(=O)C1=CN([C@@H]2O[C@H](COP(=O)([O-])OP(=O)([O-])OC[C@H]3O[C@@H](N4C=NC5=C4N=CN=C5N)[C@H](OP(=O)([O-])[O-])[C@@H]3O)[C@@H](O)[C@H]2O)C=CC1

The same reaction in each source database:
- VMH GLUTRR: Nicotinamide adenine dinucleotide phosphate - reduced + h + L-Glutamyl-tRNA(Glu) => Nicotinamide adenine dinucleotide phosphate + L-Glutamate 1-semialdehyde + tRNA (Glu)
